MNXR130820: beta-apiosyl-beta-glucosidase

Reaction: p-Nitrophenyl-beta-D-fucoside + H2O = 4-nitrophenol + beta-D-fucose
Not balanced or not checked.
EC numbers: 3.2.1.161 (beta-apiosyl-beta-glucosidase); 3.2.1.21 (beta-glucosidase); 3.2.1.23 (beta-galactosidase); 3.2.1.38 (beta-D-fucosidase)

The same reaction in each source database:
- SABIO-RK 11819: H2O + p-Nitrophenyl-beta-D-fucoside = beta-D-Fucose + p-Nitrophenol
